Organism: Rattus norvegicus
Source: PhosphoSitePlus kinase-substrate dataset
Notation: residue and position, then seven residues on each side, with modifiable residues in lower case

Substrates (1):
- Gja1 (gap junction protein, alpha 1): Y313 sEQNWANysAEQNRM in Connexin43 (in vitro, human kinase); Y265 kDCGsPkyAyFNGCS (in vivo and in vitro, human kinase); Y267 CGsPkyAyFNGCSSP (in vitro, human kinase); Y247 VKGRsDPyHATTGPL (in vivo and in vitro, human kinase)

Kinase: Tyk2 (tyrosine kinase 2)
